Reaction: AH2 (MNXM1102421) + all-trans-phytofluene (MNXM1364456) = 15-cis-phytoene (MNXM1370262) + A (MNXM35)
Not balanced or not checked.
Compounds:
- AH2 (MNXM1102421; seedM:cpd11610)
- all-trans-phytofluene (MNXM1364456; chebi:28129), C40H62, charge 0, SMILES CC(C)=CCC/C(C)=C/CC/C(C)=C/C=C/C(C)=C/C=C/C=C(\C)CC/C=C(\C)CC/C=C(\C)CCC=C(C)C
- 15-cis-phytoene (MNXM1370262; chebi:27787), C40H64, charge 0, SMILES CC(C)=CCC/C(C)=C/CC/C(C)=C/CC/C(C)=C/C=C\C=C(/C)CC/C=C(\C)CC/C=C(\C)CCC=C(C)C
- A (MNXM35; chebi:13193), H4*, charge 0, SMILES [H][*]([H])([H])[H]

The same reaction in each source database:
- ModelSEED: 15-cis-Phytoene + A = Phytofluene + AH2

Names: 15-cis-phytoene:acceptor oxidoreductase; R09692; phytoene desaturase (neurosporene-forming); phytoene desaturase (zeta-carotene-forming); phytoene desaturase (3,4-didehydrolycopene-forming); phytoene desaturase (lycopene-forming)
EC numbers: 1.3.99.28 (phytoene desaturase (neurosporene-forming)); 1.3.99.29 (phytoene desaturase (zeta-carotene-forming)); 1.3.99.30 (phytoene desaturase (3,4-didehydrolycopene-forming)); 1.3.99.31 (phytoene desaturase (lycopene-forming))
Source identifiers: ModelSEED rxn16538
MetaNetX MNXR190312
